PTMs of CD47: When CD47 on the surface of tumor cells interacts with SIRPA on macrophages, it causes the intracellular portion of SIRPA to be phosphorylated
Post-translational modifications of immune checkpoints: unlocking new potentials in cancer immunotherapy. Qiongjie Hu, et al. Exp Hematol Oncol. 2025;14(NA). PMC11907956, F5

PTMs of CD47: When CD47 on the surface of tumor cells interacts with SIRPα on macrophages, it causes the intracellular portion of SIRPα to be phosphorylated. Then, SHP-1 and SHP2 are activated, which subsequently inhibits myosin IIA and prevents the phagocytosis of macrophages. There are six potential N-glycosylation sites on CD47, but whether glycosylation affects the binding of CD47 to its ligands, as well as the ligand-binding characteristics of CD47 and subsequent signal transduction, remains highly uncertain. CD47 can be ubiquitinated by the E3 TRIM21 ligase and then transported to the proteasome for degradation, thereby blocking the CD47/SIRPα signaling pathway and enhancing anti-tumor immunity. SIRPα Signal Regulatory Protein Alpha, CD47 Cluster of Differentiation 47, SHP1 Src homology region 2 (SH-2) domain-containing phosphatase 1, SHP2 Src homology region 2 (SH-2) domain-containing phosphatase 2, TRIM21 tripartite -motif protein 21

Text mining of the figure suggests these Homo sapiens genes: SIRPA, CD47, TRIM21
